L-isoleucine biosynthesis in Lachnospira eligens (strain ATCC 27750 / DSM 3376 / VPI C15-48 / C15-B4) (Eubacterium eligens)

Class: Amino-acid biosynthesis

Sub-pathway: L-isoleucine from 2-oxobutanoate
Step 3 of 4: Dihydroxy-acid dehydratase, gene ilvD (EUBELI_00762), UniProt C4Z566, EC 4.2.1.9
  (2R)-2,3-dihydroxy-3-methylbutanoate => 3-methyl-2-oxobutanoate + H2O [RHEA:24809]
  (2R,3R)-2,3-dihydroxy-3-methylpentanoate => (S)-3-methyl-2-oxopentanoate + H2O [RHEA:27694]
  Cofactors: [2Fe-2S] cluster, Mg(2+)
  Function: Functions in the biosynthesis of branched-chain amino acids. Catalyzes the dehydration of (2R,3R)-2,3-dihydroxy-3-methylpentanoate (2,3-dihydroxy-3-methylvalerate) into 2-oxo-3-methylpentanoate (2-oxo-3-methylvalerate) and of (2R)-2,3-dihydroxy-3-methylbutanoate (2,3-dihydroxyisovalerate) into 2-oxo-3-methylbutanoate (2-oxoisovalerate), the penultimate precursor to L-isoleucine and L-valine, respectively.
  Evidence for the pathway: by sequence model
